Specific Pyruvate Kinase M2 Inhibitor, Compound 3K, Induces Autophagic Cell Death through Disruption of the Glycolysis Pathway in Ovarian Cancer Cells
Specific Pyruvate Kinase M2 Inhibitor, Compound 3K, Induces Autophagic Cell Death through Disruption of the Glycolysis Pathway in Ovarian Cancer Cells. Jae Hyeon Park, et al. Int J Biol Sci. 2021;17(8):1895-1908. PMC8193271, F10

Schematic diagram illustrating potential pathways associated with cell death in compound 3K-treated SK-OV-3 cells. Compound 3K-induced cell death is associated with the Akt/AMPK/mTOR signaling pathway. Compound 3K induces phosphorylation of AMPK at Thr172 and reduces the phosphorylation of Akt. These molecular changes cause the suppression of mTOR signaling, thereby regulating autophagy and apoptosis.

Automatic matches of the figure's words to Homo sapiens gene names (unchecked): AKT1, AKT2, AKT3, PKM, PKLR, MTOR, RPS6KB1, RPS6KB2, PRKAA1, PRKAA2, PRKAB1, PRKAB2, PRKAG1, PRKAG2, PRKAG3, BCL2, CASP1, CASP2, CASP4, CASP5, CASP6, CASP8, CASP9, CASP10, CASP12, CASP14, CASP3, CASP7
